Organism: Mus musculus

Ligands in cell-cell communication lists:
1. Selplg (P-selectin glycoprotein ligand 1): listed by Baccin 2020, Cain 2020, CellChatDB v2, CellTalkDB, ConnectomeDB2025, LIANA mouse consensus, NicheNet v1, Skelly 2018; SELPLG signalling; cell-cell contact; inferred from the human pair; membrane ligand; curators' verdict: correct; PMID 19118202, 9829984, 28178038, 10713099, 22996336, 9128259
2. Cd34 (Hematopoietic progenitor cell antigen CD34): listed by Baccin 2020, Cain 2020, CellChatDB v2, ConnectomeDB2025, LIANA mouse consensus, OmniPath ligrecextra, Skelly 2018; CD34 signalling; cell-cell contact; inferred from the human pair; membrane ligand; curators' verdict: correct; PMID 18606703, 29296932
3. Serping1 (Plasma protease C1 inhibitor): listed by Baccin 2020, Cain 2020, ConnectomeDB2025, LIANA mouse consensus, NicheNet v1, OmniPath ligrecextra, Skelly 2018; inferred from the human pair; predicted; ecm ligand; curators' verdict: correct; PMID 14568956
4. Cd24a: listed by Baccin 2020, Cain 2020, CellTalkDB, ConnectomeDB2025, NicheNet v1, Skelly 2018; membrane ligand; curators' verdict: incorrect; PMID 8562500, 20351695, 9129046, 9048906
5. Vcan (Versican core protein): listed by Baccin 2020, Cain 2020, CellTalkDB, ConnectomeDB2025, LIANA mouse consensus, Skelly 2018; inferred from the human pair; ecm ligand; curators' verdict: correct; PMID 10950950
6. Vwf (von Willebrand factor): listed by Baccin 2020, Cain 2020, ConnectomeDB2025, LIANA mouse consensus, Skelly 2018; inferred from the human pair; ecm ligand; curators' verdict: irrelevant; PMID 16418330
7. A0A0G2JF74: listed by OmniPath ligrecextra; stimulation; PMID 9129046, 10713099, 9829984, 9128259, 17064811, 17145710, 23994464, 11081633, 19118202, 26627825, 12393589
8. Cd24 (Signal transducer CD24): listed by OmniPath ligrecextra; stimulation; PMID 9129046, 20351695
9. Col18a1 (Collagen alpha-1(XVIII) chain): listed by NicheNet v1; predicted
10. E0CZC0: listed by OmniPath ligrecextra; PMID 10950950
11. E9QPU1: listed by OmniPath ligrecextra; PMID 16418330
12. Podxl2 (Podocalyxin-like protein 2): listed by ConnectomeDB2025; inferred from the human pair; PMID 18606703

Receptor: Selp
Protein name: P-selectin